Stanozolol
Organism: Homo sapiens

Receptors in cell-cell communication lists:
AR (Androgen receptor): listed by MetaLinksDB; metabolite binding; score 653
ESR1 (Estrogen receptor): listed by MetaLinksDB; metabolite binding; score 640
ESR2 (Estrogen receptor beta): listed by MetaLinksDB; metabolite binding; score 301
ESRRA (Steroid hormone receptor ERR1): listed by MetaLinksDB; metabolite binding; score 301
ESRRB (Steroid hormone receptor ERR2): listed by MetaLinksDB; metabolite binding; score 301
ESRRG (Estrogen-related receptor gamma): listed by MetaLinksDB; metabolite binding; score 301
NR0B1 (Nuclear receptor subfamily 0 group B member 1): listed by MetaLinksDB; metabolite binding; score 301
NR0B2 (Nuclear receptor subfamily 0 group B member 2): listed by MetaLinksDB; metabolite binding; score 301
NR1H2 (Oxysterols receptor LXR-beta): listed by MetaLinksDB; metabolite binding; score 301
NR1H3 (Oxysterols receptor LXR-alpha): listed by MetaLinksDB; metabolite binding; score 301
NR1H4 (Bile acid receptor): listed by MetaLinksDB; metabolite binding; score 301
NR1I2 (Nuclear receptor subfamily 1 group I member 2): listed by MetaLinksDB; metabolite binding; score 301
NR1I3 (Nuclear receptor subfamily 1 group I member 3): listed by MetaLinksDB; metabolite binding; score 301
NR2C1 (Nuclear receptor subfamily 2 group C member 1): listed by MetaLinksDB; metabolite binding; score 301
NR2C2 (Nuclear receptor subfamily 2 group C member 2): listed by MetaLinksDB; metabolite binding; score 301
NR2E1 (Nuclear receptor subfamily 2 group E member 1): listed by MetaLinksDB; metabolite binding; score 301
NR2F1 (COUP transcription factor 1): listed by MetaLinksDB; metabolite binding; score 301
NR2F2 (COUP transcription factor 2): listed by MetaLinksDB; metabolite binding; score 301
NR2F6 (Nuclear receptor subfamily 2 group F member 6): listed by MetaLinksDB; metabolite binding; score 301
NR3C1 (Glucocorticoid receptor): listed by MetaLinksDB; metabolite binding; score 301
NR3C2 (Mineralocorticoid receptor): listed by MetaLinksDB; metabolite binding; score 301
NR6A1 (Nuclear receptor subfamily 6 group A member 1): listed by MetaLinksDB; metabolite binding; score 301
PGR (Progesterone receptor): listed by MetaLinksDB; metabolite binding; score 301
PPARD (Peroxisome proliferator-activated receptor delta): listed by MetaLinksDB; metabolite binding; score 301
PPARG (Peroxisome proliferator-activated receptor gamma): listed by MetaLinksDB; metabolite binding; score 301
RARA (Retinoic acid receptor alpha): listed by MetaLinksDB; metabolite binding; score 301
RARB (Retinoic acid receptor beta): listed by MetaLinksDB; metabolite binding; score 301
RARG (Retinoic acid receptor gamma): listed by MetaLinksDB; metabolite binding; score 301
RXRA (Retinoic acid receptor RXR-alpha): listed by MetaLinksDB; metabolite binding; score 301
RXRB (Retinoic acid receptor RXR-beta): listed by MetaLinksDB; metabolite binding; score 301
RXRG (Retinoic acid receptor RXR-gamma): listed by MetaLinksDB; metabolite binding; score 301
THRA (Thyroid hormone receptor alpha): listed by MetaLinksDB; metabolite binding; score 301
THRB (Thyroid hormone receptor beta): listed by MetaLinksDB; metabolite binding; score 301
VDR (Vitamin D3 receptor): listed by MetaLinksDB; metabolite binding; score 301